Pathway figure: MAPK signaling pathways in Saccharomyces cerevisiae
Paper: A computational approach for ordering signal transduction pathway components from genomics and proteomics Data. Yin Liu, et al. BMC Bioinformatics. 2004;5:158-158. PMC526379, F1
Text mining of the figure suggests these Homo sapiens genes: CDC42, MID2, MAPK1, MAPK3, MAPK11, MAPK12, MAPK13, MAPK14, MAPK8, MAPK9, MAPK10, SULT1E1, STK24, CKB, MAP2K1, BUB1B

Caption: MAPK signaling pathways in Saccharomyces cerevisiae. Membrane receptors are marked in blue, and transcription factors are marked in red. The figure is adapted from KEGG pathway database [12], and the scaffold proteins and proteins on the pathway branches are omitted for simplicity.
